MNXR166162: reaction in the MetaNetX namespace

Reaction: N(6),N(6)-dimethyl-L-lysyl-[histone] + S-adenosyl-L-homocysteine = N(6)-methyl-L-lysyl-[histone] + S-adenosyl-L-methionine
Not balanced or not checked.
Compounds:
- N(6),N(6)-dimethyl-L-lysyl-[histone] (MNXM1091187; rheaG:15914)
- S-adenosyl-L-homocysteine (MNXM1102167; chebi:57856), C14H20N6O5S, charge 0, SMILES NC1=NC=NC2=C1N=CN2[C@@H]1O[C@H](CSCC[C@H]([NH3+])C(=O)[O-])[C@@H](O)[C@H]1O
- N(6)-methyl-L-lysyl-[histone] (MNXM1091323; rheaG:9846)
- S-adenosyl-L-methionine (MNXM1363767; chebi:59789), C15H23N6O5S, charge 1, SMILES C[S+](CC[C@H]([NH3+])C(=O)[O-])C[C@H]1O[C@@H](N2C=NC3=C2N=CN=C3N)[C@H](O)[C@@H]1O

The same reaction in each source database:
- Rhea 21696: N(6)-methyl-L-lysyl-[histone] + S-adenosyl-L-methionine = N(6),N(6)-dimethyl-L-lysyl-[histone] + S-adenosyl-L-homocysteine + H(+)
